yybP-ykoY regulon
Vibrio fischeri ES114, RegPrecise 3

Regulator family: RF00080
Regulog: yybP-ykoY - Vibrionales
Regulator type: RNA regulatory element
Size: 2 genes in 2 operons
Method: comparative genomics reconstruction; positions are relative to the first gene's start codon

Regulated operons:
- COG2119. Element: CCTTACTCTTTGGGG... at -208 (score 60.3). Genes: COG2119 (VF_A0964): hypothetical protein.
- ykoY. Element: TATCCAGATCATTGG... at -216 (score 49.6). Genes: ykoY (VF_A0278): Integral membrane protein TerC.
